Chitobiose + H2O <=> 2 N-Acetyl-D-glucosamine
KEGG reaction R06141

Equation:
Chitobiose + H2O <=> 2 N-Acetyl-D-glucosamine

Compounds:
H2O (C00001, H2O)
N-Acetyl-D-glucosamine (C00140, C8H15NO6)

Enzymes:
beta-N-acetylhexosaminidase (EC 3.2.1.52)

Comment:
Same as: R00022
